One subsystem of Feist2007_EcMetabol_flux1 (BioModels MODEL3023609334), a genome-scale metabolic model of Escherichia coli: 68 reactions and 47 genes.

1. ADP D glycero D manno heptose epimerase, EC 5.1.3.20
   ADP D glycero D manno heptose -> ADP L glycero D manno heptose  (cytosol)
   Genes: rfaD [b3619]

2. enterobacterial common antigen transferase flippase cytoplasm to periplasm
   Undecaprenyl diphospho N acetylglucosamine N acetylmannosaminuronate N acetamido 4 6 dideoxy D galactose [cytosol] -> Undecaprenyl diphospho N acetylglucosamine N acetylmannosaminuronate N acetamido 4 6 dideoxy D galactose [periplasm]
   Genes: wzxE [b3792]

3. enterobacterial common antigen polymerase periplasm
   2 Undecaprenyl diphospho N acetylglucosamine N acetylmannosaminuronate N acetamido 4 6 dideoxy D galactose -> enterobacterial common antigen x2 undecaprenyl diphosphate + H + Undecaprenyl diphosphate  (periplasm)
   Genes: wzyE [b3793] and wzzE [b3785]

4. enterobacterial common antigen polymerase periplasm
   enterobacterial common antigen x2 undecaprenyl diphosphate + Undecaprenyl diphospho N acetylglucosamine N acetylmannosaminuronate N acetamido 4 6 dideoxy D galactose -> enterobacterial common antigen x3 undecaprenyl diphosphate + H + Undecaprenyl diphosphate  (periplasm)
   Genes: wzyE [b3793] and wzzE [b3785]

5. enterobacterial common antigen polymerase periplasm
   enterobacterial common antigen x3 undecaprenyl diphosphate + Undecaprenyl diphospho N acetylglucosamine N acetylmannosaminuronate N acetamido 4 6 dideoxy D galactose -> enterobacterial common antigen x4 undecaprenyl diphosphate + H + Undecaprenyl diphosphate  (periplasm)
   Genes: wzyE [b3793] and wzzE [b3785]

6. enterobacterial common antigen x4 O antigen ligase periplasm
   core oligosaccharide lipid A + enterobacterial common antigen x4 undecaprenyl diphosphate -> enterobacterial common antigen x4 core oligosaccharide lipid A + H + Undecaprenyl diphosphate  (periplasm)
   Genes: waaL [b3622]

7. enterobacterial common antigen x4 core oligosaccharide lipid A transport periplasm to extracellular
   enterobacterial common antigen x4 core oligosaccharide lipid A [periplasm] -> enterobacterial common antigen x4 core oligosaccharide lipid A [extra_organism]

8. 3 deoxy D manno octulosonic acid 8 phosphate synthase, EC 4.1.2.16
   D Arabinose 5 phosphate + H2O + Phosphoenolpyruvate -> 3 Deoxy D manno octulosonate 8 phosphate + Phosphate  (cytosol)
   Genes: kdsA [b1215]

9. 3 deoxy manno octulosonate 8 phosphatase, EC 3.1.3.45
   H2O + 3 Deoxy D manno octulosonate 8 phosphate -> 3 Deoxy D manno 2 octulosonate + Phosphate  (cytosol)
   Genes: kdsC [b3198]

10. 3 deoxy manno octulosonate cytidylyltransferase, EC 2.7.7.38
   CTP + 3 Deoxy D manno 2 octulosonate -> CMP 3 deoxy D manno octulosonate + Diphosphate  (cytosol)
   Genes: kdsB [b0918]

11. 3 deoxy D manno octulosonic acid transferase, EC 2.4.99.12
   CMP 3 deoxy D manno octulosonate + 2 3 2 3 Tetrakis beta hydroxymyristoyl D glucosaminyl 1 6 beta D glucosamine 1 4 bisphosphate -> CMP + H + KDO lipid IV A  (cytosol)
   Genes: waaA [b3633]

12. 3 deoxy D manno octulosonic acid transferase, EC 2.4.99.13
   CMP 3 deoxy D manno octulosonate + KDO lipid IV A -> CMP + H + KDO 2 lipid IV A  (cytosol)
   Genes: waaA [b3633]

13. Endotoxin Synthesis lauroyl transferase, EC 2.3.1.241
   Dodecanoyl ACP n C120ACP + KDO 2 lipid IV A -> acyl carrier protein + KDO 2 lipid IV A with laurate  (cytosol)
   Genes: lpxL [b1054]

14. UDP N acetylglucosamine acyltransferase, EC 2.3.1.129
   R 3 Hydroxytetradecanoyl acyl carrier protein + UDP N acetyl D glucosamine <-> acyl carrier protein + UDP 3 O 3 hydroxytetradecanoyl N acetylglucosamine  (cytosol)
   Genes: acpP [b1094] and lpxA [b0181]

15. UDP 3 O acetylglucosamine deacetylase, EC 3.5.1.108
   H2O + UDP 3 O 3 hydroxytetradecanoyl N acetylglucosamine -> Acetate + UDP 3 O 3 hydroxytetradecanoyl D glucosamine  (cytosol)
   Genes: lpxC [b0096]

16. UDP 3 O 3 hydroxymyristoyl glucosamine acyltransferase, EC 2.3.1.191
   R 3 Hydroxytetradecanoyl acyl carrier protein + UDP 3 O 3 hydroxytetradecanoyl D glucosamine -> acyl carrier protein + H + UDP 2 3 bis 3 hydroxytetradecanoyl glucosamine  (cytosol)
   Genes: lpxD [b0179]

17. Lipid A disaccaride synthase, EC 2.4.1.182
   2 3 Bis 3 hydroxytetradecanoyl beta D glucosaminyl 1 phosphate + UDP 2 3 bis 3 hydroxytetradecanoyl glucosamine -> H + Lipid A Disaccharide + UDP  (cytosol)
   Genes: lpxB [b0182]

18. Tetraacyldisaccharide 4 kinase, EC 2.7.1.130
   ATP + Lipid A Disaccharide -> ADP + H + 2 3 2 3 Tetrakis beta hydroxymyristoyl D glucosaminyl 1 6 beta D glucosamine 1 4 bisphosphate  (cytosol)
   Genes: lpxK [b0915]

19. UDP sugar hydrolase, EC 3.6.1.54
   H2O + UDP 2 3 bis 3 hydroxytetradecanoyl glucosamine -> 2 H + 2 3 Bis 3 hydroxytetradecanoyl beta D glucosaminyl 1 phosphate + UMP  (cytosol)
   Genes: lpxH [b0524]

20. Endotoxin Synthesis myristoyl transferase, EC 2.3.1.243
   KDO 2 lipid IV A with laurate + Myristoyl ACP n C140ACP -> acyl carrier protein + KDO 2 lipid A  (cytosol)
   Genes: lpxM [b1855]

21. heptosyltransferase I LPS core synthesis, EC 2.4
   ADP L glycero D manno heptose + KDO 2 lipid A -> ADP + H + heptosyl kdo2 lipidA  (cytosol)
   Genes: waaC [b3621]

22. heptosyltransferase II LPS core synthesis, EC 2
   ADP L glycero D manno heptose + heptosyl kdo2 lipidA -> ADP + H + heptosyl heptosyl kdo2 lipidA  (cytosol)
   Genes: waaF [b3620]

23. LPS heptose kinase I LPS core synthesis
   ATP + heptosyl heptosyl kdo2 lipidA -> ADP + H + phospho heptosyl heptosyl kdo2 lipidA  (cytosol)
   Genes: waaP [b3630]

24. heptosyltransferase III LPS core synthesis
   ADP L glycero D manno heptose + phospho heptosyl heptosyl kdo2 lipidA -> ADP + H + heptosyl phospho heptosyl heptosyl kdo2 lipidA  (cytosol)
   Genes: waaQ [b3632]

25. LPS heptose kinase II LPS core synthesis
   ATP + heptosyl phospho heptosyl heptosyl kdo2 lipidA -> ADP + H + phospho heptosyl phospho heptosyl heptosyl kdo2 lipidA  (cytosol)
   Genes: waaY [b3625]

26. 3 deoxy D manno octulosonic acid transferase III LPS core biosynthesis
   CMP 3 deoxy D manno octulosonate + phospho heptosyl phospho heptosyl heptosyl kdo2 lipidA -> CMP + H + kdo phospho heptosyl phospho heptosyl heptosyl kdo2 lipidA  (cytosol)
   Genes: waaZ [b3624]

27. rhamnosyltransferase I LPS core biosynthesis
   dTDP L rhamnose + kdo phospho heptosyl phospho heptosyl heptosyl kdo2 lipidA -> dTDP + H + inner core oligosaccharide lipid A E coli  (cytosol)
   Genes: waaS [b3629]

28. glucosyltransferase I LPS core synthesis
   inner core oligosaccharide lipid A E coli + UDPglucose -> glucosyl inner core oligosaccharide lipid A + H + UDP  (cytosol)
   Genes: waaG [b3631]

29. galactosyltransferase I LPS core synthesis
   glucosyl inner core oligosaccharide lipid A + UDPglucose -> galactosyl glucosyl inner core oligosaccharide lipid A + H + UDP  (cytosol)
   Genes: waaB [b3628]

30. glucosyltransferase II LPS core synthesis
   galactosyl glucosyl inner core oligosaccharide lipid A + UDPglucose -> glucosyl galactosyl glucosyl inner core oligosaccharide lipid A + H + UDP  (cytosol)
   Genes: waaO [b3627]

31. glucosyltransferase III LPS core synthesis
   glucosyl galactosyl glucosyl inner core oligosaccharide lipid A + UDPglucose -> glucosyl glucosyl galactosyl glucosyl inner core oligosaccharide lipid A + H + UDP  (cytosol)
   Genes: waaJ [b3626]

32. heptosyltransferase IV LPS core synthesis, EC 2.4.1.56
   ADP L glycero D manno heptose + glucosyl glucosyl galactosyl glucosyl inner core oligosaccharide lipid A -> ADP + core oligosaccharide lipid A + H  (cytosol)
   Genes: waaU [b3623]

33. core oligosaccharide lipid A transport via ABC system periplasm
   ATP [cytosol] + core oligosaccharide lipid A [cytosol] + H2O [cytosol] -> ADP [cytosol] + H [cytosol] + Phosphate [cytosol] + core oligosaccharide lipid A [periplasm]
   Genes: msbA [b0914]

34. core oligosaccharide lipid A transport via vector periplasm to extracellular
   core oligosaccharide lipid A [periplasm] -> core oligosaccharide lipid A [extra_organism]

35. core oligosaccharide lipid Ahexadecanoate transferase n C160 extracellular membrane
   core oligosaccharide lipid A + H + Hexadecanoate n C160 -> H2O + hepta acylated core oligosaccharide lipid A E coli  (extra_organism)
   Genes: pagP [b0622]

36. 4 amino 4 deoxy L arabinotransferase LPS lipid A modification periplasmic face of membrane
   core oligosaccharide lipid A + undecaprenyl phosphate 4 amino 4 deoxy L arabinose -> 4 Amino 4 deoxy L arabinose modified core oligosaccharide lipid A + Undecaprenyl phosphate  (periplasm)
   Genes: arnT [b2257]

37. arabinose modified core oligosaccharide lipid A transport via vector periplasm to extracellular
   4 Amino 4 deoxy L arabinose modified core oligosaccharide lipid A [periplasm] -> 4 Amino 4 deoxy L arabinose modified core oligosaccharide lipid A [extra_organism]

38. undecaprenyl phosphate transport cytoplasm to periplasm
   Undecaprenyl phosphate [periplasm] -> Undecaprenyl phosphate [cytosol]

39. undecaprenyl phosphate L Ara4FN transferase
   Undecaprenyl phosphate + uridine 5 diphospho beta 4 deoxy 4 formamido L arabinose -> undecaprenyl phosphate 4 amino 4 formyl L arabinose + UDP  (cytosol)
   Genes: arnC [b2254]

40. undecaprenyl phosphate L Ara4FN formylase
   H2O + undecaprenyl phosphate 4 amino 4 formyl L arabinose -> Formate + undecaprenyl phosphate 4 amino 4 deoxy L arabinose  (cytosol)

41. transport cytoplasm to periplasm
   undecaprenyl phosphate 4 amino 4 deoxy L arabinose [cytosol] -> undecaprenyl phosphate 4 amino 4 deoxy L arabinose [periplasm]

42. O16 anitgen x4 ligase periplasm
   core oligosaccharide lipid A + O16 antigen x4 undecaprenyl diphosphate -> H + O16 antigen x4 core oligosaccharide lipid A + Undecaprenyl diphosphate  (periplasm)
   Genes: waaL [b3622]

43. O16 antigen x4 core oligosaccharide lipid A transport periplasm to extracellular
   O16 antigen x4 core oligosaccharide lipid A [periplasm] -> O16 antigen x4 core oligosaccharide lipid A [extra_organism]

44. lipid A transport via ABC system periplasm
   ATP [cytosol] + H2O [cytosol] + KDO 2 lipid A [cytosol] -> ADP [cytosol] + H [cytosol] + Phosphate [cytosol] + KDO 2 lipid A [periplasm]
   Genes: msbA [b0914]

45. lipid A transport via vector periplasm to extracellular
   KDO 2 lipid A [periplasm] -> KDO 2 lipid A [extra_organism]

46. Lipid Ahexadecanoate transferase n C160 extracellular membrane
   H + Hexadecanoate n C160 + KDO 2 lipid A -> H2O + hepta acylated KDO 2 lipid A  (extra_organism)
   Genes: pagP [b0622]

47. phosphoethanolamine transferase c C161
   KDO 2 lipid A + phosphatidylethanolamine dihexadec 9enoyl n C161 -> 1 2 Diacyl sn glycerol dihexadec 9 enoyl n C161 + phosphoethanolamine KDO 2 lipid A  (periplasm)
   Genes: eptB [b3546]

48. phosphoethanolamine lipid A transport via vector periplasm to extracellular
   phosphoethanolamine KDO 2 lipid A [periplasm] -> phosphoethanolamine KDO 2 lipid A [extra_organism]

49. phosphoethanolamine transferase c C161
   KDO 2 lipid A + phosphatidylethanolamine dioctadec 11 enoyl n C181 -> 1 2 Diacyl sn glycerol dioctadec 11 enoyl n C181 + phosphoethanolamine KDO 2 lipid A  (periplasm)
   Genes: eptB [b3546]

50. Endotoxin Synthesis palmitoleoyl ACP
   cis hexadec 9 enoyl acyl carrier protein n C161 + KDO 2 lipid IV A -> acyl carrier protein + KDO 2 lipid IV A with palmitoleoyl  (cytosol)
   Genes: lpxP [b2378]

51. Endotoxin Synthesis myristoyl transferase
   KDO 2 lipid IV A with palmitoleoyl + Myristoyl ACP n C140ACP -> acyl carrier protein + cold adapted KDO 2 lipid A  (cytosol)
   Genes: lpxM [b1855]

52. lipid cold A transport via ABC system periplasm
   ATP [cytosol] + H2O [cytosol] + cold adapted KDO 2 lipid A [cytosol] -> ADP [cytosol] + H [cytosol] + Phosphate [cytosol] + cold adapted KDO 2 lipid A [periplasm]
   Genes: msbA [b0914]

53. cold lipid A transport via vector periplasm to extracellular
   cold adapted KDO 2 lipid A [periplasm] -> cold adapted KDO 2 lipid A [extra_organism]

54. rhamanosyl N acetylglucosamyl undecaprenyl diphosphate O acetyltransferase LPS O16 antigen biosynthesis
   Acetyl CoA + rhamanosyl N acetylglucosamyl undecaprenyl diphosphate -> O acetyl rhamanosyl N acetylglucosamyl undecaprenyl diphosphate + Coenzyme A  (cytosol)
   Genes: wbbJ [b2033]

55. glucosyltransferase I LPS O16 antigen biosynthesis
   O acetyl rhamanosyl N acetylglucosamyl undecaprenyl diphosphate + UDPglucose -> glucosyl O acetyl rhamanosyl N acetylglucosamyl undecaprenyl diphosphate + H + UDP  (cytosol)
   Genes: wbbK [b2032]

56. galactofuranosyltransferase LPS O16 antigen biosynthesis
   glucosyl O acetyl rhamanosyl N acetylglucosamyl undecaprenyl diphosphate + UDP D galacto 1 4 furanose -> galactofuranosyl glucosyl O acetyl rhamanosyl N acetylglucosamyl undecaprenyl diphosphate + H + UDP  (cytosol)
   Genes: wbbI [b2034]

57. glucosyltransferase II LPS O16 antigen biosynthesis
   galactofuranosyl glucosyl O acetyl rhamanosyl N acetylglucosamyl undecaprenyl diphosphate + UDPglucose -> H + O16 antigen undecaprenyl diphosphate + UDP  (cytosol)

58. O16 antigen flippase cytoplasm to periplasm
   O16 antigen undecaprenyl diphosphate [cytosol] -> O16 antigen undecaprenyl diphosphate [periplasm]
   Genes: rfbX [b2037]

59. O16 antigen polymerase periplasm
   2 O16 antigen undecaprenyl diphosphate -> H + O16 antigen x2 undecaprenyl diphosphate + Undecaprenyl diphosphate  (periplasm)
   Genes: wbbH [b2035] and wzzB [b2027]

60. O16 antigen polymerase periplasm
   O16 antigen x2 undecaprenyl diphosphate + O16 antigen undecaprenyl diphosphate -> H + O16 antigen x3 undecaprenyl diphosphate + Undecaprenyl diphosphate  (periplasm)
   Genes: wbbH [b2035] and wzzB [b2027]

61. O16 antigen polymerase periplasm
   O16 antigen x3 undecaprenyl diphosphate + O16 antigen undecaprenyl diphosphate -> H + O16 antigen x4 undecaprenyl diphosphate + Undecaprenyl diphosphate  (periplasm)
   Genes: wbbH [b2035] and wzzB [b2027]

62. sedoheptulose 7 phosphate isomerase, EC 5.3.1.28
   Sedoheptulose 7 phosphate -> D Glycero D manno heptose 7 phosphate  (cytosol)
   Genes: gmhA [b0222]

63. D glycero D manno heptose 7 phosphate kinase
   ATP + D Glycero D manno heptose 7 phosphate -> ADP + D Glycero D manno heptose 1 7 bisphosphate + H  (cytosol)
   Genes: hldE [b3052]

64. D glycero D manno heptose 1 7 bisphosphate phosphatase
   D Glycero D manno heptose 1 7 bisphosphate + H2O -> D Glycero D manno heptose 1 phosphate + Phosphate  (cytosol)
   Genes: gmhB [b0200]

65. D glycero D manno hepose 1 phosphate adenyltransferase, EC 2.7.7.70
   ATP + D Glycero D manno heptose 1 phosphate + H -> ADP D glycero D manno heptose + Diphosphate  (cytosol)
   Genes: hldE [b3052]

66. UDP glucuronate C 4 decarboxylase, EC 1.1.1.305
   Nicotinamide adenine dinucleotide + UDP D glucuronate -> CO2 + Nicotinamide adenine dinucleotide reduced + UDP 4 keto pyranose  (cytosol)
   Genes: arnA [b2255]

67. UDP 4 ketopentoseUDP 4 amino 4 deoxy L arabinose aminotransferase, EC 2.6.1.87
   L Glutamate + UDP 4 keto pyranose <-> 2 Oxoglutarate + uridine 5 diphospho beta 4 deoxy 4 amino L arabinose  (cytosol)
   Genes: arnB [b2253]

68. UDP L Ara4N formyltransferase, EC 2.1.2.13
   10 Formyltetrahydrofolate + uridine 5 diphospho beta 4 deoxy 4 amino L arabinose -> H + 5 6 7 8 Tetrahydrofolate + uridine 5 diphospho beta 4 deoxy 4 formamido L arabinose  (cytosol)
   Genes: arnA [b2255]

Genes: rfaD, msbA, waaL, wzyE, wzzE, wzxE, lpxL, lpxM, lpxP, waaB, waaG, waaO, waaJ, hldE, gmhB, waaP, waaY, waaC, waaF, waaQ, waaU, kdsB, kdsC, kdsA, arnT, pagP, lpxB, waaA, waaZ, wbbH, wzzB, wbbJ, rfbX, wbbI, wbbK, eptB, waaS, gmhA, lpxK, lpxD, acpP, lpxA, arnA, arnB, lpxC, arnC, lpxH

Subsystem: Lipopolysaccharide Biosynthesis  Recycling